RPN14 (SGD:S000002972)
Organism: Saccharomyces cerevisiae S288C
Type: Gene Ontology causal activity model

Annotated activities:
- RPN14 acts in ubiquitin-dependent protein catabolic process [PMID 17499717]
- RPN14 acts in proteasome regulatory particle assembly [PMID 19446323]
Other statements:
- RPN14 (located in cytoplasm) [PMID 14562095]
- RPN14 (located in cytosol) [PMID 19446323]
- RPN14 (located in nucleus) [PMID 19446323]